HSV UL36USP to RIG-I-like receptor signaling pathway
KEGG network element N00566, Homo sapiens
Type: Pathogen

Definition:
UL36USP -| TRAF3

Steps:
1. UL36USP (UL36) inhibits TRAF3.

Perturbants:
K21075 (UL36USP)  UL36; Herpesviridae large tegument protein deneddylase

Genes:
TRAF3; TNF receptor associated factor 3 (GeneID 7187)

Network maps:
RLR signaling (nt06519)
Herpes simplex virus 1 (HSV-1) (nt06168)

Pathways:
Herpes simplex virus 1 infection (hsa05168)

Diseases:
Herpes simplex virus infection (H00365)

References:
Su C et al. Evasion of host antiviral innate immunity by HSV-1, an update. Virol J 13:38 (2016) doi:10.1186/s12985-016-0495-5
Wang S et al. Herpes simplex virus 1 ubiquitin-specific protease UL36 inhibits beta interferon production by deubiquitinating TRAF3. J Virol 87:11851-60 (2013) doi:10.1128/JVI.01211-13
